One subsystem of OptFlux repository model iAbaylyiV4, a genome-scale metabolic model of Acinetobacter baylyi ADP1: 1 reaction and 1 gene.
The model file names no subsystems; reactions are grouped by the subsystem or pathway that their identifiers have in BiGG, VMH, KEGG or MetaCyc, so a group may be only a fragment of its pathway.

1. uracil phosphoribosyltransferase
   prpp + uracil -> pyrophosphate + ump  (cytosol)
   Genes: upp [ACIAD0744]

Subsystem: pyrimidine nucleobases salvage I